Relations of Homo sapiens 2-aminomuconate 6-semialdehyde(1-) in Recon X, through Pathway Commons
These relations were computed from reaction records, so a cited paper may support only one of the underlying steps.

2-aminomuconate 6-semialdehyde(1-) is produced from (2Z,4E)-2-aminomuconate(2-); cis,cis-2-amino-3-(3-oxoprop-1-enyl)but-2-enedioate [PMID 12140278]; picolinic acid [PMID 9291104].
2-aminomuconate 6-semialdehyde(1-) is used to produce (2Z,4E)-2-aminomuconate(2-); picolinic acid [PMID 9291104].